EC 3.4.21.69: Protein C (activated) (BRENDA) (part 6 of 8)
Reaction: degradation of blood coagulation factors Va and VIIIa
Variants in Homo sapiens: E149A (the cytoprotective effects of the APC mutant are severely diminished, despite a normal cleavage of PAR-1 and normal binding to EPCR. E149A-APC expresses only 6% of the anti-apoptotic activity of wild-type APC in a staurosporine-induced apoptosis model in endothelial cells and was unable to down-regulate IL-6 release in lipopolysaccharide treated U937 monocytes) [Wildhagen 2011]; E20A/V34M (the mutation is associated with thrombotic complications, despite the fact that carriers of these mutations have normal protein C antigen levels and APC amidolytic activity) [Wildhagen 2011]; E357Q (E357 is involved in binding of macromolecular substrates. Engineered E357Q-APC shows two to threefold improved FVa inactivation, but slightly reduced anticoagulant activity in plasma compared to wild-type APC) [Wildhagen 2011]; E7D (the mutation is associated with thrombotic complications, despite the fact that carriers of these mutations have normal protein C antigen levels and APC amidolytic activity) [Wildhagen 2011]; K174E (site-directed mutagenesis, the activation rate of the mutant by thrombin is 12fold faster than that observed for wild-type protein C in the presence of Ca2+, and unchanged in the absence of Ca2+. Thrombin does not stimulate activation of the protein C variant) [Wildhagen 2011]; L8Q (mutant variants L8Q and R9H show reduced affinity for EPCR and can contribute to the reduced anticoagulant activity) [Wildhagen 2011]; single mutations of Gla domnain residues at positions 6, 7, 16, 20, 26 or 29 result in APC variants with less than 10% of the anticoagulant activity of wild-type APC [Wildhagen 2011]; P168V (at saturating Ca2+ concentrations, the activation rates of the mutant and wild-type protein C by the thrombin-TM complex are comparable, but the mutant requires four-fold higher Ca2+ concentrations than wild-type APC to achieve half-maximal activation rates. When only thrombin is present, Ca2+ is not able to influence the activation of the P168V mutant, though Ca2+ effectively inhibits activation of wild-type protein C by thrombin) [Wildhagen 2011]; R15G (the mutation leads to increased thrombotic tendency) [Wildhagen 2011]; R15W (the mutation leads to increased thrombotic tendency) [Wildhagen 2011]; R177E (site-directed mutagenesis, the activation rate of the mutant by thrombin is 12fold faster than that observed for wild-type protein C in the presence of Ca2+, and unchanged in the absence of Ca2+. Thrombin does not stimulate activation of the protein C variant) [Wildhagen 2011]
Variants in Homo sapiens: R178E (site-directed mutagenesis, the activation rate of the mutant by thrombin is 12fold faster than that observed for wild-type protein C in the presence of Ca2+, and unchanged in the absence of Ca2+. Thrombin does not stimulate activation of the protein C variant) [Wildhagen 2011]; R9H (mutant variants L8Q and R9H show reduced affinity for EPCR and can contribute to the reduced anticoagulant activity) [Wildhagen 2011]; proteolysis at Arg336 occurs 25-fold faster than at Arg562. Replacing residues flanking Arg336 en bloc with the corresponding residues surrounding Arg562 markedly reduces the rate of cleavage at Arg336 [Deangelis 2011]; G216D (a naturally occuring mutation, the mutant shows impaired protease activity, while preserving the overall protein fold. Superposition of the integrin binding motifs in wild-type and mutant forms suggests that the interaction with integrin can still occur and thus the mutant is likely to retain its antiseptic function related to the neutrophyl integrin binding) [D'Ursi 2015]; D36A/L38D/A39V (site-directed mutagenesis, substitution of APC amino acid residues within the C-terminal end of the gamma-carboxyglutamic acid (Gla) domain with those of prothrombin result in an APC variant (APC-36A/L38D/A39V) with diminished capacity to inhibit thrombin generation. FVa degradation by this APC variant is normal in the absence of protein S, but completely defective when FVa degradation is dependent upon protein S cofactor activity) [Quinn 2015]; K191A/K192A/K193A (site-directed mutagenesis, mutant APC-K191A/K192A/K193A (APC-3K3A) is assessed in a phase II clinical trial as an adjunctive neuroprotective therapy in combination with t-PA (EC 3.4.21.68) postischaemic stroke) [Quinn 2015]; L38D (site-directed mutagenesis, creation of an APC variant with individual amino acid substitutions within this region, L38D is the main source of lost anti-coagulant activity. Despite this, APC-L38D retains the ability to mediate PAR1-dependent signalling properties on endothelial cells) [Quinn 2015]; APC variants specifically designed to possess divergent anti-coagulant and signalling properties are created by ablation of a substrate-binding exosite for FVa on the surface of the APC serine protease domain (APC-R229A/R230A, APC-K191A/K192A/K193A and a combination of these mutations, termed 5A-APC). These variants signal normally via EPCR-PAR1 on endothelial cells, but possess severely attenuated ability to degrade FVa and thus inhibit coagulation. In animal models of endotoxemia, APC-5A exhibits comparable ability to protect mice from LPS-induced lethality as wild-type APC, illustrating the limited requirement for APC anti-coagulant function to reduce LPS-mediated mortality, at least in mice. These mutant variants are also shown to be equally protective in rodent models of ischaemic stroke and APC-K191A/K192A/K193A (APC-3K3A) is assessed in a phase II clinical trial as an adjunctive neuroprotective therapy in combination with t-PA (EC 3.4.21.68) postischaemic stroke. Bio-engineering approaches to modify APC for maximum therapeutic activity, overview. Methods to improve recombinant APC as a plausible therapeutic agent focuse on the removal of unwanted anti-coagulant activity, either by disruption of FVa substrate recognition in the serine protease domain or reduced sensitivity to its obligate anti-coagulant co-factor protein S by modification of the N-terminal Gla domain. Generation of APC variants with diminished interaction with its inhibitor alpha1-anti-trypsin and therefore longer plasma half-life. APC variants with enhanced ability to initiate cytoprotective signalling at lower APC concentrations via modification of specific N-linked glycan sequons are described [Quinn 2015]
Variants in Homo sapiens: N329Q (site-directed mutagenesis, recombinant APC variant in which this N-linked glycosylation sequon is disrupted possessing markedly enhanced PAR1-dependent cytoprotective activity on endothelial cells. PAR1-dependent maintenance of endothelial cell barrier integrity is also achieved at approximately 5fold lower APC-N329Q concentration than wild-type APC. APC-N329Q also blocks staurosporine-induced endothelial cell apoptosis at about 20fold lower APC-N329Q than occurs when wild-type APC is used) [Quinn 2015]; R222C/D237C (site-directed mutagenesis, manipulation of the APC serine protease domain via the introduction of a new disulfide bridge is found to disproportionately inhibit APC anti-coagulant activity compared with EPCR-PAR1 signalling function) [Quinn 2015]; R229A/R230A (site-directed mutagenesis) [Quinn 2015]; N329Q (the recombinant APC variant mimics the glycosylation pattern of the endogenous plasma APC-beta glycoform and exhibits 4fold enhanced PAR1-dependent cytoprotective activity on endothelial cells compared to wild-type APC, determination of the molecular basis for superior APC-beta cytoprotective signaling) [Gleeson 2015]; engineering of APC by site-directed mutagenesis provides a signaling selective APC mutant with 3 Lys residues replaced by 3 Ala residues, 3K3A-APC, that lacks over 90% anticoagulant activity but retains normal cell signaling activities. The 3K3A-APC mutant exerts multiple potent neuroprotective activities, which require the G-protein-coupled receptor, protease activated receptor 1 (PAR1) [Griffin 2018]; K191A/K192A/K193A (site-directed mutagenesis, the mutant is engineered to reduce APC-associated bleeding risk while retaining normal cell signaling activity. Enzyme mutant 3K3A-APC stimulates neuronal production by human neural stem/progenitor cells (NSCs) in vitro via a PAR1-PAR3-sphingosine-1-phosphate receptor 1-Akt pathway. Effects of late post-ischemic 3K3A-APC treatment on the in vivo production of neurons from transplanted NSCs in mice, and the effects of this combination therapy on long-term neurological recovery and restoration of disrupted neural circuitry in the post-ischemic murine brain, functional integration of NSCs into the host neuronal circuitry, overview) [Wang 2016]
Subunits in Homo sapiens: in humans 40% of the protein S circulates free and 60% in a reversible complex with C4b binding protein [Esmon 1989]; x * 55000, recombinant activated enzyme [Brueckmann 2006]; enzyme structure, overview, the enzyme contains the N-terminal Gladomain, residues 1-37, two epidermal growth factor-like regions, residues 46-92 and 93-136, an activation peptide, residues 158-169, and the serine protease domain, residue 170-419 [Jackson 2008]; x * 56000, SDS-PAGE [Yang 2007]; the enzyme contains the N-terminal Gladomain, residues 1-37, two epidermal growth factor-like regions, residues 46-92 and 93-136, an activation peptide, residues 158-169, and the serine protease domain, residue 170-419 [Griffin 2007]; x * 62000 [Wildhagen 2011]; mapping of APC interactions on its overall 3D structure, overview. The N-terminal Gla-domain, residues 1-45, confers protein C its membrane and EPCR binding capacity and contributes to the binding between APC and protein S, three-dimensional Gla domain structure, overview [Wildhagen 2011]; x * 56000, recombinant enzyme, SDS-PAGE [Minhas 2017]
Molecular weight in Homo sapiens: structure-function assessment of the role of the helical stack domain in the properties of human recombinant activated protein C [Christiansen 1995]; 55000 Da (x * 55000, recombinant activated enzyme) [Brueckmann 2006]; 56000 Da (x * 56000, SDS-PAGE) [Yang 2007]; 62000 Da (x * 62000) [Wildhagen 2011]
pH optimum in Homo sapiens: 7.7 (assay at) [Maurissen 2008, Norstrom 2006, Tran 2008]; 7.2 (assay at) [Khrenov 2006, Varfaj 2007]; 7.4 (assay at) [Preston 2006, Yang 2007, Yegneswaran 2007, Mosnier 2007, Kim 2010, Bach 2014]; 7.5 (assay at) [Nicolaes 2010, Deangelis 2011]
Temperature optimum in Homo sapiens: 37 °C (assay at) [Stone 1985, Maurissen 2008, Khrenov 2006, Preston 2006, Norstrom 2006, Varfaj 2007, Yegneswaran 2007, Mosnier 2007, Sen 2010, Nicolaes 2010, Deangelis 2011, Satou 2015]; 22 °C (assay at room temperature) [Feistritzer 2006]; 25 °C (anticoagulation assay at) [Yang 2007]; 37 °C (amidohydrolytic assay at) [Yang 2007]; 22 °C (assay at) [Kim 2010]
Cloning in Homo sapiens: protein C mutants prepared by PCR methods expressed in HEK293 cells [Yang 2002]; APCTPTGla chimera, much more potent anticoagulant than wild-type APC in plasma [Smirnov 1999, Yegneswaran 1999]; expression of Gla domainless Protein C GDPC andGDPC E80K by the RSV-PL4 expression/purification vector system in human 293 cells [He 1999]; gene PROC, location on on chromosome 2 (2q13q14) [Jackson 2008]; expression of wild-type and mutant enzymes in HEK-293 cells, secretion to the medium [Preston 2006]; expression of wild-type and mutant enzymes in HEK-293 cells [Yang 2007]; expression of wild-type an dmutant enzymes in HEK-293 cells [Yegneswaran 2007]; stable, functional expression of wild-type and mutant enzymes in HEK-293 cells [Mosnier 2007]; gene PROC, location on chromosome 1p13-14 [Griffin 2007]; mutant cloned into pcDNA 3.1(+)/Hygro vector and expressed in HEK-293 cells [Elphick 2009]; expression of the mutant zymogen protein C(S360A) in HEK-293 cells [Nicolaes 2010]; recombinant expression of the enzyme, co-expression with SEAP from a SEAP-protease activated receptor 3 fusion protein in HEK-293 cells with or without stable endothelial protein C receptor coexpression [Burnier 2013]; recombinant coexpression of hEPCR and PAR1 linked to an N-terminal alkaline phosphatase (AP) cleavage reporter and treatment with recombinant APC-b (APCN329Q) or N-glycosidase PNGase F-treated APC (APCPNG), in which all N-linked glycans are excised, in HEK 293-T cells, detection of PAR1 proteolysis on HEK 293T cells [Gleeson 2015]
Purification in Homo sapiens: use of the insolubilized inhibitor aprotinin for purification [Taby 1990]; recombinant enzyme [Yang 2002, He 1999]; recombinant wild-type and mutant enzymes from HEK-293 cell culture medium by anion exchange chromatography [Preston 2006]; mutant [Elphick 2009]
Application in Homo sapiens: medicine (the enzyme is used for treatment of sepsis in humans, but the enzyme shows harmful side effects by causing life-threatening hemorrhage, clinical trials, overview) [Baillie 2007]; medicine (activated protein C might be useful as therapeutic agent in sepsis, clinical trials, overview) [Hughes 2006]; medicine (the activated protein C exhibits anti-inflammatory and cytoprotective properties, which may contribute to the beneficial effect of APC in treating severe sepsis patients, a higher incidence of bleeding because of its anticoagulant function is a major drawback of APC as an effective anti-inflammatory drug) [Bae 2007]; medicine (the recombinant human activated protein C is useful for the postexposure treatment of Ebola hemorrhagic fever, clinical studies in rhesus monkeys, overview) [Hensley 2007]; medicine (low molecular weight activated protein C inhibitors might be useful as potential treatment for hemophilic disorders) [De Nanteuil 2006]; medicine (important role for the aPC/endothelial protein C receptor pathway in reducing metastasis via inhibition of tumor cell adhesion and transmigration) [Bezuhly 2009]; medicine (leukocyte integrins are cellular receptors for recombinant activated protein C and the interaction decreases neutrophil recruitment into tissues, providing a potential mechanism by which recombinant human APC may protect against sepsis) [Elphick 2009]; medicine (recombinant activated protein C-mediated upregulation of interleukin-10 reduces tissue factor in circulating monocytes. Part of the protective effect of recombinant activated protein C therapy may reflect the ability of recombinant activated protein C to dampen the proinflammatory and procoagulant potential of activated monocytes) [Toltl 2008]; medicine (a low level of APC-protein C inhibitor complex in plasma may be associated with an increased risk of arteriovenous fistula/graft failure in hemodialysis patients) [Bakoush 2008]; medicine (activated protein C-protein C inhibitor complex correlates with abdominal aortic aneurysm diameter, body mass index, and age. Activated protein C-C-protein C inhibitor complex does not correlate with abdominal aortic aneurysm growth rate. Effect of the abdominal aortic aneurysm diameter on the protein C inhibitor complex concentration differs between men and women) [Koelbel 2008]; pharmacology (activated protein C is approved by the Food and Drug Administration as drug for severe sepsis) [Bae 2011]; medicine (activated protein C is a natural protein with anticoagulant and immunomodulatory effects, and its recombinant version is approved by the U.S. Food and Drug Administration to treat severe sepsis) [Lichtnekert 2011]
Application in Homo sapiens: pharmacology (activated protein C is a natural protein with anticoagulant and immunomodulatory effects, and its recombinant version is approved by the U.S. Food and Drug Administration to treat severe sepsis) [Lichtnekert 2011]; medicine (the enzyme might have therappeutic potential in treatment of Alzheimer's disease) [Li 2014]; medicine (possible therapeutic applications of the enzyme mutant G216D, that has no catalytic activity but retains its antiseptic function without anticoagulant side effects) [D'Ursi 2015]; diagnostics (endogenous protein C levels positively correlate with a positive outcome in patients with severe sepsis) [Quinn 2015]; medicine (possible effects of APC administration may include attenuation of the proinflammatory cytokine storm, re-balancing dysregulated haemostasis or degradation of cytotoxic extracellular histones that circulate during sepsis. Worldwide evaluation in severe sepsis (PROWESS) study demonstrated that recombinant APC (Xigris) administration reduces the relative risk of death compared with patients treated with a placebo (28 day mortality rate of 24.7% in individuals treated with recombinant APC, compared with 30.8% treated with placebo), prompting food and drug administration (FDA) approval for the application of Xigris in the treatment of severe sepsis. Subsequent concerns as to the efficacy and safety profile of Xigris prompted the PROWESS SHOCK trial that, in contrast with the original PROWESS study, indicated a lack of efficacy for Xigris in reducing the risk of death in severe sepsis patients, resulting in market withdrawal. The broad cytoprotective functions of APC on multiple cell types mean APC continues to lend itself to therapeutic applications, overview) [Quinn 2015]; medicine (enzyme mutant 3K3A-APC appears to be safe in ischemic stroke patients and reduced bleeding in the brain after tissue plasminogen activator therapy in a recent phase 2 clinical trial. Studies using human fetal neural stem and progenitor cells show that 3K3A-APC promotes neurogenesis in vitro as well as in vivo in the murine middle cerebral artery occlusion stroke model. 3K3A-APC appears to be safe in ischemic stroke patients and reduced bleeding in the brain after tissue plasminogen activator therapy in a recent phase 2 clinical trial. Enzyme mutant 3K3A-APC may potentially be used for late treatment of stroke in patients in ongoing phase 1 (NCT01151124) and phase 2 (NCT02117635) clinical trials that involve directly injecting manufactured NSCs into the brain of patients that remain moderately to severely disabled following an ischemic stroke) [Griffin 2018]
Application in Homo sapiens: medicine (Recombinant APC and/or its analogues with reduced by over 90% anticoagulant activity such as mutant 3K3A-APC (K191A/K192A/K193A), engineered to reduce APC-associated bleeding risk while retaining normal cell signaling activity, have shown benefits in preclinical models of ischemic stroke, brain trauma, multiple sclerosis, amyotrophic lateral sclerosis, sepsis, ischemic/reperfusion injury of heart, kidney and liver, pulmonary, kidney and gastrointestinal inflammation, diabetes, and lethal body radiation. Enzyme mutant 3K3A-APC stimulates neuronal production by human neural stem/progenitor cells (NSCs) in vitro via a PAR1-PAR3-sphingosine-1-phosphate receptor 1-Akt pathway, suggesting the potential for APC-based treatment as a strategy for structural repair in the human central nervous system. Late post-ischemic treatment of C57BL/6J mice with 3K3A-APC stimulates neuronal production by transplanted human NSCs, promotes circuit restoration, and improves functional recovery) [Wang 2016]

References:
[Esmon 1989] Esmon, C.T. The roles of protein C and thrombomodulin in the regulation of blood coagulation (1989), J. Biol. Chem., 264, 4743-4746.
[Stone 1985] Stone, S.R.; Hofsteenge, J. Specificity of activated human protein C (1985), Biochem. J., 230, 497-502.
[Christiansen 1995] Christiansen, W.T.; Geng, J.P.; Castellino, F.J. Structure-function assessment of the role of the helical stack domain in the properties of human recombinant protein C and activated protein C (1995), Biochemistry, 34, 8082-8090.
[Taby 1990] Taby, O.; Chabbat, J.; Steinbuch, M. Inhibition of activated protein C by aprotinin and the use of the insolubilized inhibitor for its purification (1990), Thromb. Res., 59, 27-35.
[Yang 2002] Yang, L.; Manithody, C.; Rezaie, A.R. Contribution of basic residues of the 70-80-loop to heparin binding and anticoagulant function of activated protein C (2002), Biochemistry, 41, 6149-6157.
[Smirnov 1999] Smirnov, M.D.; Safa, O.; Esmon, N.L.; Esmon, C.T. Inhibition of activated protein C anticoagulant activity by prothrombin (1999), Blood, 94, 3839-3846.
[He 1999] He, X.; Rezaie, A.R. Identification and characterization of the sodium-binding site of activated protein C (1999), J. Biol. Chem., 274, 4970-4976.
[Yegneswaran 1999] Yegneswaran, S.; Smirnov, M.D.; Safa, O.; Esmon, N.L.; Esmon, C.T.; Johnson, A.E. Relocating the active site of activated protein C eliminates the need for its protein S cofactor. A fluorescence resonance energy transfer study (1999), J. Biol. Chem., 274, 5462-5468.
[Maurissen 2008] Maurissen, L.F.; Thomassen, M.C.; Nicolaes, G.A.; Dahlbaeck, B.; Tans, G.; Rosing, J.; Hackeng, T.M. Re-evaluation of the role of the protein S-C4b binding protein complex in activated protein C-catalyzed factor Va-inactivation (2008), Blood, 111, 3034-3041.
[Khrenov 2006] Khrenov, A.V.; Ananyeva, N.M.; Saenko, E.L. Role of the B domain in proteolytic inactivation of activated coagulation factor VIII by activated protein C and activated factor X (2006), Blood Coagul. Fibrinolysis, 17, 379-388.
[Brueckmann 2006] Brueckmann, M.; Nahrup, A.S.; Lang, S.; Bertsch, T.; Fukudome, K.; Liebe, V.; Kaden, J.J.; Hoffmann, U.; Borggrefe, M.; Huhle, G. Recombinant human activated protein C upregulates the release of soluble fractalkine from human endothelial cells (2006), Br. J. Haematol., 133, 550-557.
[Baillie 2007] Baillie, J.K. Activated protein C: controversy and hope in the treatment of sepsis (2007), Curr. Opin. Investig. Drugs, 8, 933-938.
[Hughes 2006] Hughes, M. Recombinant human activated protein C (2006), Int. J. Antimicrob. Agents, 28, 90-94.
[Jackson 2008] Jackson, C.J.; Xue, M. Activated protein C - an anticoagulant that does more than stop clots (2008), Int. J. Biochem. Cell Biol., 40, 2692-2697.
[Feistritzer 2006] Feistritzer, C.; Schuepbach, R.A.; Mosnier, L.O.; Bush, L.A.; Di Cera, E.; Griffin, J.H.; Riewald, M. Protective signaling by activated protein C is mechanistically linked to protein C activation on endothelial cells (2006), J. Biol. Chem., 281, 20077-20084.
[Preston 2006] Preston, R.J.; Ajzner, E.; Razzari, C.; Karageorgi, S.; Dua, S.; Dahlbaeck, B.; Lane, D.A. Multifunctional specificity of the protein C/activated protein C Gla domain (2006), J. Biol. Chem., 281, 28850-28857.
[Norstrom 2006] Norstrom, E.A.; Tran, S.; Steen, M.; Dahlbaeck, B. Effects of factor Xa and protein S on the individual activated protein C-mediated cleavages of coagulation factor Va (2006), J. Biol. Chem., 281, 31486-31494.
[Varfaj 2007] Varfaj, F.; Wakabayashi, H.; Fay, P.J. Residues surrounding Arg336 and Arg562 contribute to the disparate rates of proteolysis of factor VIIIa catalyzed by activated protein C (2007), J. Biol. Chem., 282, 20264-20272.
[Yang 2007] Yang, L.; Bae, J.S.; Manithody, C.; Rezaie, A.R. Identification of a specific exosite on activated protein C for interaction with protease-activated receptor 1 (2007), J. Biol. Chem., 282, 25493-25500.
[Yegneswaran 2007] Yegneswaran, S.; Kojima, Y.; Nguyen, P.M.; Gale, A.J.; Heeb, M.J.; Griffin, J.H. Factor Va residues 311-325 represent an activated protein C binding region (2007), J. Biol. Chem., 282, 28353-28361.
[Mosnier 2007] Mosnier, L.O.; Yang, X.V.; Griffin, J.H. Activated protein C mutant with minimal anticoagulant activity, normal cytoprotective activity, and preservation of thrombin activable fibrinolysis inhibitor-dependent cytoprotective functions (2007), J. Biol. Chem., 282, 33022-33033.
[Bae 2007] Bae, J.S.; Yang, L.; Manithody, C.; Rezaie, A.R. Engineering a disulfide bond to stabilize the calcium-binding loop of activated protein C eliminates its anticoagulant but not its protective signaling properties (2007), J. Biol. Chem., 282, 9251-9259.
[Tran 2008] Tran, S.; Norstrom, E.; Dahlbaeck, B. Effects of prothrombin on the individual activated protein C-mediated cleavages of coagulation factor Va (2008), J. Biol. Chem., 283, 6648-6655.
[Hensley 2007] Hensley, L.E.; Stevens, E.L.; Yan, S.B.; Geisbert, J.B.; Macias, W.L.; Larsen, T.; Daddario-DiCaprio, K.M.; Cassell, G.H.; Jahrling, P.B.; Geisbert, T.W. Recombinant human activated protein C for the postexposure treatment of Ebola hemorrhagic fever (2007), J. Infect. Dis., 196 Suppl 2, S390-S399.
[De Nanteuil 2006] De Nanteuil, G.; Gloanec, P.; Beguin, S.; Giesen, P.L.; Hemker, H.C.; Mennecier, P.; Rupin, A.; Verbeuren, T.J. Low molecular weight activated protein C inhibitors as a potential treatment for hemophilic disorders (2006), J. Med. Chem., 49, 5047-5050.
[Griffin 2007] Griffin, J.H.; Fernandez, J.A.; Gale, A.J.; Mosnier, L.O. Activated protein C (2007), J. Thromb. Haemost., 5 Suppl 1, 73-80.
[Bezuhly 2009] Bezuhly, M.; Cullen, R.; Esmon, C.T.; Morris, S.F.; West, K.A.; Johnston, B.; Liwski, R.S. Role of activated protein C and its receptor in inhibition of tumor metastasis (2009), Blood, 113, 3371-3374.
[Elphick 2009] Elphick, G.F.; Sarangi, P.P.; Hyun, Y.M.; Hollenbaugh, J.A.; Ayala, A.; Biffl, W.L.; Chung, H.L.; Rezaie, A.R.; McGrath, J.L.; Topham, D.J.; Reichner, J.S.; Kim, M. Recombinant human activated protein C inhibits integrin-mediated neutrophil migration (2009), Blood, 113, 4078-4085.
[Toltl 2008] Toltl, L.J.; Beaudin, S.; Liaw, P.C.; Liaw, P.C. Activated protein C up-regulates IL-10 and inhibits tissue factor in blood monocytes (2008), J. Immunol., 181, 2165-2173.
[Bakoush 2008] Bakoush, O.; Ohlin, A.K.; Strandberg, K.; Kurkus, J. Low plasma activated protein C-protein C inhibitor complex concentration is associated with vascular access failure in hemodialysis patients (2008), Nephron. Clin. Pract., 110, c151-c157.
[Koelbel 2008] Koelbel, T.; Strandberg, K.; Donath, T.; Mattiasson, I.; Stenflo, J.; Lindblad, B. Activated protein C-protein C inhibitor complex in patients with abdominal aortic aneurysms: is it associated with diameter and growth rate? (2008), Vasc. Endovascular. Surg., 42, 135-140.
[Bae 2011] Bae, J.S.; Rezaie, A.R. Activated protein C inhibits high mobility group box 1 signaling in endothelial cells (2011), Blood, 118, 3952-3959.
[Sen 2010] Sen, P.; Sahoo, S.; Pendurthi, U.R.; Rao, L.V. Zinc modulates the interaction of protein C and activated protein C with endothelial cell protein C receptor (2010), J. Biol. Chem., 285, 20410-20420.
[Nicolaes 2010] Nicolaes, G.A.; Bock, P.E.; Segers, K.; Wildhagen, K.C.; Dahlbaeck, B.; Rosing, J. Inhibition of thrombin formation by active site mutated (S360A) activated protein C (2010), J. Biol. Chem., 285, 22890-22900.
[Lichtnekert 2011] Lichtnekert, J.; Rupanagudi, K.V.; Kulkarni, O.P.; Darisipudi, M.N.; Allam, R.; Anders, H.J. Activated protein C attenuates systemic lupus erythematosus and lupus nephritis in MRL-Fas(lpr) mice (2011), J. Immunol., 187, 3413-3421.
[Kim 2010] Kim, P.Y.; Nesheim, M.E. Down regulation of prothrombinase by activated protein C during prothrombin activation (2010), Thromb. Haemost., 104, 61-70.
[Wildhagen 2011] Wildhagen, K.C.; Lutgens, E.; Loubele, S.T.; Ten Cate, H.; Nicolaes, G.A. The structure-function relationship of activated protein C. Lessons from natural and engineered mutations (2011), Thromb. Haemost., 106, 1034-1045.
[Deangelis 2011] Deangelis, J.P.; Varfaj, F.; Wakabayashi, H.; Fay, P.J. The role of P4-P3 residues flanking Arg336 in facilitating activated protein C-catalyzed cleavage and inactivation of factor VIIIa (2011), Thromb. Res., 128, 470-476.
[Bach 2014] Bach, P.; Knerr, L.; Fjellstroem, O.; Hansson, K.; Mattsson, C.; Gustafsson, D. Design, synthesis, and SAR of a series of activated protein C (APC) inhibitors with selectivity against thrombin for the treatment of haemophilia (2014), Bioorg. Med. Chem. Lett., 24, 821-827.
[Burnier 2013] Burnier, L.; Mosnier, L.O. Novel mechanisms for activated protein C cytoprotective activities involving noncanonical activation of protease-activated receptor 3 (2013), Blood, 122, 807-816.
[Li 2014] Li, B.; Yu, D.; Xu, Z. Activated protein C inhibits amyloid beta production via promoting expression of ADAM-10 (2014), Brain Res., 1545, 35-44.
[D'Ursi 2015] D'Ursi, P.; Orro, A.; Morra, G.; Moscatelli, M.; Trombetti, G.; Milanesi, L.; Rovida, E. Molecular dynamics and docking simulation of a natural variant of Activated Protein C with impaired protease activity: implications for integrin-mediated antiseptic function (2015), J. Biomol. Struct. Dyn., 33, 85-92.
[Satou 2015] Satou, M.; Nishi, Y.; Hishinuma, A.; Hosoda, H.; Kangawa, K.; Sugimoto, H. Identification of activated protein C as a ghrelin endopeptidase in bovine plasma (2015), J. Endocrinol., 224, 61-73.
[Quinn 2015] Quinn, L.M.; Drakeford, C.; O'Donnell, J.S.; Preston, R.J. Engineering activated protein C to maximize therapeutic efficacy (2015), Biochem. Soc. Trans., 43, 691-695 .
[Gleeson 2015] Gleeson, E.M.; Dichiara, M.G.; Salicio, A.; Quinn, L.M.; Drakeford, C.; Russell, S.E.; Walsh, P.T.; Orbe, J.; Hermida, J.; Smith, O.P.; O'Donnell, J.S.; Montes, R.; Preston, R.J. Activated protein C beta-glycoform promotes enhanced noncanonical PAR1 proteolysis and superior resistance to ischemic injury (2015), Blood, 126, 915-919 .
[Griffin 2018] Griffin, J.H.; Zlokovic, B.V.; Mosnier, L.O. Activated protein C, protease activated receptor 1, and neuroprotection (2018), Blood, 132, 159-169 .
[Minhas 2017] Minhas, N.; Xue, M.; Jackson, C.J. Activated protein C binds directly to Tie2 possible beneficial effects on endothelial barrier function (2017), Cell. Mol. Life Sci., 74, 1895-1906 .
[Wang 2016] Wang, Y.; Zhao, Z.; Rege, S.V.; Wang, M.; Si, G.; Zhou, Y.; Wang, S.; Griffin, J.H.; Goldman, S.A.; Zlokovic, B.V. 3K3A-activated protein C stimulates postischemic neuronal repair by human neural stem cells in mice (2016), Nat. Med., 22, 1050-1055 .